GTT2 (SGD:S000003983)
GO-CAM causal activity model. Organism: Saccharomyces cerevisiae S288C.

Annotated activities:
- GTT2 has glutathione transferase activity [direct assay: PMID 9792709]
- GTT2 acts in glutathione metabolic process [direct assay: PMID 9792709]
Other statements:
- GTT2 (located in mitochondrion) [high throughput direct assay: PMID 14576278]